A human disease entry

Pathogens:
  Dioctophyme renale

The disease described above: Giant kidney worm infection
KEGG disease H01055
Also called: Dioctophymosis
Category: Parasitic infectious disease

Dioctophyma renale is a parasite of the Dioctophymidae family that principally occurs in dogs or other carnivores. Humans are accidental definitive hosts. Ingested Dioctophyma larvae migrate into the right kidney where they mature. Clinical presentation of D. renale infection is unspecific.

Classification:
  Human diseases in ICD-11 classification > 01 Certain infectious or parasitic diseases > Parasitic diseases > Helminthiases > 1F9Z  Helminthiases, unspecified
  Genome-based classification of infectious diseases > Parasitic infections (animals) > Infections caused by nematodes

Cross-references:
  ICD-11: 1F9Z
  MeSH: D017189

References:
  Li G et al. Fatal bilateral dioctophymatosis. J Parasitol 96:1152-4 (2010) doi:10.1645/GE-2132.1
  Ignjatovic I et al. Infestation of the human kidney with Dioctophyma renale. Urol Int 70:70-3 (2003) doi:10.1159/000067695
